# Fosdenopterin (USAN)
KEGG drug D11779

[Properties]
* Formula: C10H14N5O8P
* Exact mass: 363.0580
* Mol weight: 363.22

[Efficacy]
* Cofactor replacement

[Targets]
* MOCS1* [HSA_VAR:4337v1]

[Pathways of the targets]
* Folate biosynthesis (hsa00790)

[Classification]
* Anatomical Therapeutic Chemical (ATC) classification > A ALIMENTARY TRACT AND METABOLISM > A16 OTHER ALIMENTARY TRACT AND METABOLISM PRODUCTS > A16A OTHER ALIMENTARY TRACT AND METABOLISM PRODUCTS > A16AX Various alimentary tract and metabolism products > A16AX19 Fosdenopterin
* Target-based classification of drugs > Enzymes > Lyases (EC4) > Moco biosynthesis enzyme > MOCS1* [HSA_VAR:4337v1]

[Comment]
* Cofactor replacement therapy
* Treatment of molybdenum cofactor deficiency, type A
* ATC code: A16AX19
* Chemical structure group: DG03102
* Product (DG03102): D11780<US>

[Cross-references]
* CAS: 150829-29-1
* PubChem: 405226645
